Transcription factor: TFCP2 (transcription factor CP2)
Organism: Homo sapiens
Source: CollecTRI
Content: signed transcription factor to target gene interactions collected from curated and text-mined resources

Activated targets (7):
- BMP4 (bone morphogenetic protein 4): GOA; PMID 15232220
- HBA2 (hemoglobin subunit alpha 2): ExTRI, NTNU curated; PMID 10491335, 18629613, 20421208, 2233727, 8157699, 9753426
- PAX6 (paired box 6): ExTRI, TRRUST; PMID 11574690
- SAA1 (serum amyloid A1): GEREDB; PMID 10455131, 10899169
- SPP1 (secreted phosphoprotein 1): GEREDB, TRRUST; PMID 20404171, 21703197
- TF (transferrin): DoRothEA-A, ExTRI, HTRI, NTNU curated, SIGNOR, TRRUST; PMID 20796026
- TYMS (thymidylate synthetase): ExTRI, GEREDB, GOA, NTNU curated, TRRUST; PMID 10970859, 12089154, 16973241, 19622726

Repressed targets (1):
- IFNG (interferon gamma): ExTRI, GEREDB; PMID 10586050, 23220634

Targets with no sign in the literature, counted as activated by default (68):
- NPRL3 (NPR3 like, GATOR1 complex subunit): ExTRI; PMID 15304345
- SOCS5 (suppressor of cytokine signaling 5): ExTRI; PMID 24619648
- SRY (sex determining region Y): ExTRI, TRRUST; PMID 19902333
- IL2 (interleukin 2): ExTRI; PMID 10973979
- NFE2 (nuclear factor, erythroid 2): HTRI; PMID 16648487
- HSPB1 (heat shock protein family B (small) member 1): ExTRI; PMID 22275515
- H1-2 (H1.2 linker histone, cluster member): ExTRI; PMID 20701767, 25165434
- SNRPN (small nuclear ribonucleoprotein polypeptide N): ExTRI; PMID 15689352
- FGFR1 (fibroblast growth factor receptor 1): ExTRI; PMID 22698692
- SPN (sialophorin): ExTRI; PMID 9710633
- MECP2 (methyl-CpG binding protein 2): ExTRI; PMID 11865062, 15549394, 19000991
- FN1 (fibronectin 1): ExTRI; PMID 21361876
- ATM (ATM serine/threonine kinase): ExTRI; PMID 15304345
- GFAP (glial fibrillary acidic protein): ExTRI; PMID 21779366
- GHRHR (growth hormone releasing hormone receptor): ExTRI; PMID 19207817
- KRT27 (keratin 27): ExTRI; PMID 22698692
- A2M (alpha-2-macroglobulin): TRRUST; PMID 10455131
- GSK3B (glycogen synthase kinase 3 beta): TRRUST; PMID 16973241
- ME3 (malic enzyme 3): ExTRI; PMID 22698692
- HBB (hemoglobin subunit beta): ExTRI; PMID 12661759
- TFPI2 (tissue factor pathway inhibitor 2): ExTRI; PMID 12881707
- TFCP2 (transcription factor CP2): ExTRI; PMID 22396589
- IGFBP3 (insulin like growth factor binding protein 3): ExTRI; PMID 15247904, 17278996
- NFKBIA (NFKB inhibitor alpha): ExTRI; PMID 16763620
- UBE3A (ubiquitin protein ligase E3A): ExTRI; PMID 17936729
- CCNA1 (cyclin A1): ExTRI; PMID 10757815
- TSHB (thyroid stimulating hormone subunit beta): ExTRI; PMID 2082187
- BDNF (brain derived neurotrophic factor): ExTRI; PMID 18075316, 19217433, 20410295, 21765426, 22677942, 22848609, 24105466
- CRYAA (crystallin alpha A): ExTRI, GEREDB; PMID 9753426
- CEBPD (CCAAT enhancer binding protein delta): ExTRI; PMID 17234736
- MT1A (metallothionein 1A): ExTRI; PMID 11844796
- PCBP3 (poly(rC) binding protein 3): ExTRI; PMID 18453338
- GATA1 (GATA binding protein 1): ExTRI, NTNU curated; PMID 16648487
- RET (ret proto-oncogene): ExTRI; PMID 22615490, 24150225
- ACTA2 (actin alpha 2, smooth muscle): ExTRI; PMID 21435439
- FGA (fibrinogen alpha chain): TRRUST; PMID 10455131
- CD79A (CD79a molecule): ExTRI; PMID 11884454
- CYP2F1 (cytochrome P450 family 2 subfamily F member 1): GEREDB; PMID 12598524
- ABCB1 (ATP binding cassette subfamily B member 1): ExTRI; PMID 11865062
- SLC2A3 (solute carrier family 2 member 3): ExTRI; PMID 24445052
- PRL (prolactin): ExTRI; PMID 2082187
- POMC (proopiomelanocortin): ExTRI; PMID 24078059
- ASCL1 (achaete-scute family bHLH transcription factor 1): ExTRI; PMID 22488473
- PIN1 (peptidylprolyl cis/trans isomerase, NIMA-interacting 1): ExTRI; PMID 20682773
- NOS2 (nitric oxide synthase 2): ExTRI; PMID 16148131
- PCBP1 (poly(rC) binding protein 1): ExTRI; PMID 18453338
- UQCRC1 (ubiquinol-cytochrome c reductase core protein 1): ExTRI; PMID 16782889
- DPEP1 (dipeptidase 1): ExTRI; PMID 15549394
- WT1 (WT1 transcription factor): TRRUST; PMID 10455131
- PPP1CC (protein phosphatase 1 catalytic subunit gamma): ExTRI; PMID 20720536
- PIAS1 (protein inhibitor of activated STAT 1): ExTRI; PMID 15988015
- APP (amyloid beta precursor protein): ExTRI; PMID 20796026
- CRH (corticotropin releasing hormone): ExTRI; PMID 17108082
- MET (MET proto-oncogene, receptor tyrosine kinase): ExTRI; PMID 24150225
- SLC25A4 (solute carrier family 25 member 4): ExTRI; PMID 20504995
- PTPN6 (protein tyrosine phosphatase non-receptor type 6): ExTRI; PMID 17997046
- SNURF (SNRPN upstream open reading frame): ExTRI; PMID 15689352
- CDKN2A (cyclin dependent kinase inhibitor 2A): HTRI; PMID 19340300
- ESR1 (estrogen receptor 1): ExTRI; PMID 19966177, 21655924
- MGMT (O-6-methylguanine-DNA methyltransferase): ExTRI; PMID 18492797
- MAGEA12 (MAGE family member A12): ExTRI; PMID 17634428
- GART (phosphoribosylglycinamide formyltransferase, phosphoribosylglycinamide synthetase, phosphoribosylaminoimidazole synthetase): GEREDB; PMID 17902044
- CES1 (carboxylesterase 1): ExTRI; PMID 9753426
- MIR152 (microRNA 152): ExTRI; PMID 23125218
- IL4 (interleukin 4): ExTRI; PMID 10973979
- OPRM1 (opioid receptor mu 1): ExTRI; PMID 18453338, 19602036, 20385708, 21326195, 23485395
- MMP9 (matrix metallopeptidase 9): ExTRI; PMID 22167195
- RELN (reelin): ExTRI; PMID 17065238
